Pathway figure: Simplified schematic representation of plant defense signaling networks involving the hormones , , , and
Paper: Ethylene: Traffic Controller on Hormonal Crossroads to Defense. Colette Broekgaarden, et al. Plant Physiol. 2015 Dec;169(4):2371-2379. PMC4677896, F1

Caption: Simplified schematic representation of plant defense signaling networks involving the hormones , , , and . Necrotrophic pathogen and beneficial microbes induce or prime - and -dependent signaling pathways, whereas chewing insects induce - and -dependent signaling pathways. The - and -regulated branches of the pathway are mutually antagonistic. alone or together with plays a role in volatile signaling. Arrows and end-blocked lines indicate positive and negative regulation, respectively.
